Ferrous ascorbate Drug Metabolism (SMP0130576, PW132244)

Organism: Homo sapiens
Category: Metabolite Pathway / Metabolic

Proteins:
Solute carrier organic anion transporter family member 1B1 (SLCO1B1, Q9Y6L6)

Compounds and other labels in the diagram:
Liver

Description:
Ferrous ascorbate is a drug that is not metabolized by the human body as determined by current research and biotransformer analysis. Ferrous ascorbate passes through the liver and is then excreted from the body mainly through the kidney.

References:
PMID 29126136, PMID 10358072, PMID 10601278, PMID 10644574